Ammonium transporter Rh type B (gene RHBG, UniProt Q9H310, HMDBP10835, locus 1q21.3); also called Rh family type B glycoprotein, Rh type B glycoprotein, Rhesus blood group family type B glycoprotein

Organism: Homo sapiens
Location: Multi-pass membrane protein; Multi-pass membrane protein; Basolateral cell membrane; Cytoplasmic vesicle membrane
General function: Involved in ammonium transmembrane transporter activity
Specific function: Functions as a specific ammonium transporter.
Domains: Ammonium_transp (PF00909)

Associated metabolites
Ammonia

Gene Ontology
Biological process: transepithelial ammonium transport
Cellular component: spectrin-associated cytoskeleton; anchored to plasma membrane; cytoplasmic vesicle membrane; basolateral plasma membrane; integral to plasma membrane
Component: cell part; membrane
Function: substrate-specific transmembrane transporter activity; transporter activity; ammonium transmembrane transporter activity; organic cation transmembrane transporter activity; transmembrane transporter activity; ion transmembrane transporter activity; cation transmembrane transporter activity
Molecular function: ammonium transmembrane transporter activity; ammonia transmembrane transporter activity
Process: transmembrane transport; establishment of localization; transport

References
PMID 14702039, PMID 15489334, PMID 16710414, PMID 15929723, PMID 11024028, PMID 15284342, PMID 15611082